MNXR113183: LysW-gamma-L-lysine amidohydrolase

Reaction: alpha-Aminoadipate carrier protein LysW + L-lysine = C-terminal-gamma-L-glutamyl-L-lysine group + H2O
Not balanced or not checked.
Compounds:
- alpha-Aminoadipate carrier protein LysW (MNXM10647; keggC:C19885), C5H8NO4*, charge 0, SMILES [*]N[C@@H](CCC(=O)O)C(=O)O
- L-lysine (MNXM1364268; chebi:32551), C6H15N2O2, charge 1, SMILES [NH3+]CCCC[C@H]([NH3+])C(=O)[O-]
- C-terminal-gamma-L-glutamyl-L-lysine group (MNXM12155; chebi:78526), C11H19N3O5*, charge -1, SMILES [*]N[C@@H](CCC(=O)N[C@@H](CCCC[NH3+])C(=O)[O-])C(=O)[O-]
- H2O (WATER; mnx:WATER), H2O, charge 0, SMILES [H]O[H]
EC numbers: 3.5.1.130 ([amino group carrier protein]-lysine hydrolase); 3.5.1.ai

The same reaction in each source database:
- KEGG R09779 (LysW-gamma-L-lysine amidohydrolase): LysW-gamma-L-lysine + H2O <=> L-Lysine + alpha-Aminoadipate carrier protein LysW
- ModelSEED rxn16621 (LysW-gamma-L-lysine carboxypeptidase; R09779): H2O + LysW-gamma-L-lysine = L-Lysine + alpha-Aminoadipate carrier protein LysW
